Endoplasmic Reticulum activity
Parkinson's Disease Map. Organism: Homo sapiens.

Steps:
1. CaMKII (CAMK2D:CAMK2B:CAMK2G:CAMK2A) modulates Ryanodine receptor (RYR1:RYR3:RYR2) [ER] (PMID 20961976)
2. Ca2+ [ER] => Ca2+ (transport; requires Ryanodine receptor (RYR1:RYR3:RYR2) [ER]; PMID 24987329, 20053445, 20961976, 10652549, 16276355)
3. Ca2+ => Ca2+ [mitochondrion] (requires HSPA9, VDAC1 [mitochondrion]; PMID 24987329, 20053445, 25761946, 17178908)
4. Ca2+ => Ca2+ [ER] (transport; requires SERCA (ATP2A2) [ER]; PMID 24987329, 20053445, 15618481)
5. Ca2+ [mitochondrion] => Ca2+ [mitochondrial matrix] (transport; requires Ca2+ uniporter (MCU:MICU1) [mitochondrial matrix]; PMID 19427899, 24366263, 23400777)
6. Ca2+ [mitochondrial matrix] => Ca2+ [mitochondrion] (transport; catalysed by SLC8B1 {phosphorylated at S258} [mitochondrial matrix]; PMID 20018762, 20053445, 23538132)
7. Ca2+ [ER] => Ca2+ (requires IP3 receptor (ITPR3:ITPR2:ITPR1:IP3) [ER], HSPA9; PMID 24987329, 20053445, 17178908)
8. PRKN activates ERAD (PMID 22539924)
9. generic protein {misfolded} => (degraded) (requires ERAD, UPS; PMID 22539924)
10. SYVN1 activates ERAD (PMID 24688718)
11. HERPUD1 activates ERAD (PMID 24688718)
12. LRRK2 + SEC16A => SEC16A:LRRK2 [ER] (association; inhibited by LRRK2 {mutated R1441C }; PMID 25201881, 25201882)
13. SEC16A:LRRK2 [ER] activates COPII (PMID 25201881, 25201882)
14. SEC16A:LRRK2 [ER] activates ERES [ER] (PMID 25201881, 25201882)
15. COPII activates NMDA receptor (PMID 25201881, 25201882)
16. ERES [ER] activates COPII (PMID 25201881, 25201882)
17. CALM1 modulates Ryanodine receptor (RYR1:RYR3:RYR2) [ER] (PMID 20961976)
18. Mg2+ inhibits Ryanodine receptor (RYR1:RYR3:RYR2) [ER] (PMID 20961976)
19. thapsigargin activates ER Stress [ER] (PMID 23737521)
20. PERK:BIP (EIF2AK3:HSPA5) [ER] => 2xEIF2AK3 {active} [ER] + HSPA5 [ER] (catalysed by ER Stress [ER]; PMID 22539924, 23804767, 19498008, 17254549)
21. IRE1:BIP (ERN1:HSPA5) [ER] => HSPA5 [ER] + 2xERN1 {phosphorylated, active} [ER] (catalysed by ER Stress [ER]; PMID 22539924, 24753614)
22. ATF6:BIP (ATF6:HSPA5) [ER] => HSPA5 [ER] + ATF6 [ER] (catalysed by ER Stress [ER]; PMID 22539924)
23. HSPA5 [ER] + generic protein {misfolded} [ER] => HSPA5:misfoded protein (generic protein {misfolded}:HSPA5) [ER] (PMID 22539924)
24. HSPA5 [ER] + fibril (SNCA) [ER] => HSPA5 (BiP): SNCA fibril (HSPA5:fibril (SNCA)) [ER] (PMID 21166675, 17254549)
25. EIF2A => EIF2A {phosphorylated at S51, active} (catalysed by 2xEIF2AK3 {active} [ER]; PMID 22539924, 23804767, 17254549, 24353213)
26. NFE2L2 => NFE2L2 {phosphorylated} (catalysed by PKC alpha/beta/gamma, CSNK2A2, MAPK1, MAPK8, 2xEIF2AK3 {active} [ER], PRKCD, PRKCI; PMID 19321346, 16928811, 21194351, 18273910, 14978030)
27. EIF2A => EIF2A {phosphorylated at S51, active} (catalysed by EIF2AK4, EIF2AK2, 2xEIF2AK3 {active} [ER]; PMID 22539924, 23804767, 17254549, 24353213)
28. EIF2A {phosphorylated at S51, active} inhibits translation (PMID 22539924, 23804767, 17254549, 24353213)
29. EIF2A {phosphorylated at S51, active} activates ATF4 (PMID 19439225, 22539924, 23804767, 17254549)
30. EIF2A {phosphorylated at S51, active} => EIF2A (catalysed by PPP1R15A; PMID 25870559, 11381086)
31. translation activates positive regulation of synaptic activity (PMID 23933749)
32. translation activates long-term synaptic potentiation (PMID 23933749)
33. ATF4 => ATF4 [nucleus] (PMID 23804767)
34. ATF4 [nucleus] => TF ATF4 (ATF4 {active}) {active} [nucleus] (PMID 23804767)
35. ATF4 [nucleus] + DDIT3 [nucleus] => TF CHOP:ATF4 (ATF4:DDIT3) {active} [nucleus] (PMID 23804767)
36. TF ATF4 (ATF4 {active}) {active} [nucleus] activates ATG16L1 mRNA [nucleus] (PMID 23804767)
37. TF ATF4 (ATF4 {active}) {active} [nucleus] activates DDIT4 mRNA [nucleus] (PMID 25324725, 19439225)
38. TF ATF4 (ATF4 {active}) {active} [nucleus] activates ATG3 mRNA [nucleus] (PMID 23804767)
39. TF ATF4 (ATF4 {active}) {active} [nucleus] activates PPP1R15A mRNA [nucleus] (PMID 24688718)
40. TF ATF4 (ATF4 {active}) {active} [nucleus] activates GABARAPL2 mRNA [nucleus] (PMID 23804767)
41. TF ATF4 (ATF4 {active}) {active} [nucleus] activates DDIT3 mRNA [nucleus] (PMID 23804767, 19498008)
42. TF ATF4 (ATF4 {active}) {active} [nucleus] activates MAP1LC3B mRNA [nucleus] (PMID 23804767)
43. TF ATF4 (ATF4 {active}) {active} [nucleus] activates BECN1 mRNA [nucleus] (PMID 23804767)
44. TF ATF4 (ATF4 {active}) {active} [nucleus] activates PRKN mRNA [nucleus] (PMID 23392669, 28724963, 24418467, 21113145)
45. TF ATF4 (ATF4 {active}) {active} [nucleus] activates ATG12 mRNA [nucleus] (PMID 23804767)
46. ATG16L1 mRNA [nucleus] activates autophagy [nucleus] (PMID 23804767)
47. ATG3 mRNA [nucleus] activates autophagy [nucleus] (PMID 23804767)
48. GABARAPL2 mRNA [nucleus] activates autophagy [nucleus] (PMID 23804767)
49. MAP1LC3B mRNA [nucleus] activates autophagy [nucleus] (PMID 23804767)
50. BECN1 mRNA [nucleus] activates autophagy [nucleus] (PMID 23804767)
51. ATG12 mRNA [nucleus] activates autophagy [nucleus] (PMID 23804767)
52. TF CHOP:ATF4 (ATF4:DDIT3) {active} [nucleus] activates NBR1 mRNA [nucleus] (PMID 23804767)
53. TF CHOP:ATF4 (ATF4:DDIT3) {active} [nucleus] activates ATG7 mRNA [nucleus] (PMID 23804767)
54. TF CHOP:ATF4 (ATF4:DDIT3) {active} [nucleus] activates SQSTM1 mRNA [nucleus] (PMID 23804767)
55. NBR1 mRNA [nucleus] activates autophagy [nucleus] (PMID 23804767)
56. ATG7 mRNA [nucleus] activates autophagy [nucleus] (PMID 23804767)
57. SQSTM1 mRNA [nucleus] activates autophagy [nucleus] (PMID 23804767)
58. SQSTM1 mRNA [nucleus] activates autophagy [nucleus] (PMID 20452972, 27427974, 25931115)
59. EIF2A activates long-term synaptic potentiation (PMID 23933749)
60. EIF2A activates positive regulation of synaptic activity (PMID 23933749)
61. NFE2L2 {phosphorylated} => NFE2L2 {phosphorylated} [nucleus] (transport; catalysed by XPO1; PMID 21251164, 21194351, 21403858)
62. TF MAF (MAFF:MAF) [nucleus] + NFE2L2 {phosphorylated} [nucleus] => TF NFE2L2 (NFE2L2 {phosphorylated, active}:MAFF:MAF) [nucleus] (PMID 21403858)
63. EP300 [nucleus] + TF NFE2L2 (NFE2L2 {phosphorylated, active}:MAFF:MAF) [nucleus] + CREBBP [nucleus] => TF NFE2L2 (MAFF:EP300:CREBBP:NFE2L2 {phosphorylated, active}:MAF) {active} [nucleus] (PMID 21194351)
64. TF NFE2L2 (MAFF:EP300:CREBBP:NFE2L2 {phosphorylated, active}:MAF) {active} [nucleus] activates GSTP1 mRNA [nucleus] (PMID 21593323)
65. TF NFE2L2 (MAFF:EP300:CREBBP:NFE2L2 {phosphorylated, active}:MAF) {active} [nucleus] activates GABARAPL1 mRNA [nucleus] (PMID 27427974)
66. TF NFE2L2 (MAFF:EP300:CREBBP:NFE2L2 {phosphorylated, active}:MAF) {active} [nucleus] activates TXN mRNA [nucleus] (PMID 20460467, 22581777, 22965115, 23664668)
67. TF NFE2L2 (MAFF:EP300:CREBBP:NFE2L2 {phosphorylated, active}:MAF) {active} [nucleus] activates G6PD mRNA [nucleus] (PMID 20460467, 22965115, 23664668)
68. TF NFE2L2 (MAFF:EP300:CREBBP:NFE2L2 {phosphorylated, active}:MAF) {active} [nucleus] activates TXNRD1 mRNA [nucleus] (PMID 20460467, 22581777, 23664668)
69. TF NFE2L2 (MAFF:EP300:CREBBP:NFE2L2 {phosphorylated, active}:MAF) {active} [nucleus] activates ATG5 mRNA [nucleus] (PMID 27427974)
70. TF NFE2L2 (MAFF:EP300:CREBBP:NFE2L2 {phosphorylated, active}:MAF) {active} [nucleus] activates GSR mRNA [nucleus] (PMID 22581777, 22965115, 23664668)
71. TF NFE2L2 (MAFF:EP300:CREBBP:NFE2L2 {phosphorylated, active}:MAF) {active} [nucleus] activates SLC1A1 mRNA [nucleus] (PMID 21593323)
72. TF NFE2L2 (MAFF:EP300:CREBBP:NFE2L2 {phosphorylated, active}:MAF) {active} [nucleus] activates NQO1 mRNA [nucleus] (PMID 20460467, 22581777, 22965115, 23664668)
73. TF NFE2L2 (MAFF:EP300:CREBBP:NFE2L2 {phosphorylated, active}:MAF) {active} [nucleus] activates GCLM mRNA [nucleus] (PMID 22581777, 22965115, 23664668)
74. TF NFE2L2 (MAFF:EP300:CREBBP:NFE2L2 {phosphorylated, active}:MAF) {active} [nucleus] activates PRDX1 mRNA [nucleus] (PMID 20460467, 22581777, 22965115, 23664668)
75. TF NFE2L2 (MAFF:EP300:CREBBP:NFE2L2 {phosphorylated, active}:MAF) {active} [nucleus] triggers response to oxidative stress [nucleus] (PMID 22965115)
76. TF NFE2L2 (MAFF:EP300:CREBBP:NFE2L2 {phosphorylated, active}:MAF) {active} [nucleus] activates GGT1 mRNA [nucleus] (PMID 21593323)
77. TF NFE2L2 (MAFF:EP300:CREBBP:NFE2L2 {phosphorylated, active}:MAF) {active} [nucleus] activates GSS mRNA [nucleus] (PMID 21593323)
78. TF NFE2L2 (MAFF:EP300:CREBBP:NFE2L2 {phosphorylated, active}:MAF) {active} [nucleus] activates ULK1 mRNA [nucleus] (PMID 27427974)
79. TF NFE2L2 (MAFF:EP300:CREBBP:NFE2L2 {phosphorylated, active}:MAF) {active} [nucleus] activates SQSTM1 mRNA [nucleus] (PMID 20452972, 27427974, 25931115)
80. GSTP1 mRNA [nucleus] activates cellular detoxification [nucleus] (PMID 21593323)
81. GSTP1 mRNA [nucleus] activates glutathione transferase activity [nucleus] (PMID 21593323)
82. GABARAPL1 mRNA [nucleus] activates autophagy [nucleus] (PMID 27427974)
83. TXN mRNA [nucleus] activates ROS metabolism [nucleus] (PMID 20460467, 22581777, 22965115, 23664668)
84. G6PD mRNA [nucleus] activates pentose phosphate pathway [nucleus] (PMID 20460467, 22965115, 23664668)
85. TXNRD1 mRNA [nucleus] activates ROS metabolism [nucleus] (PMID 20460467, 22581777, 23664668)
86. ATG5 mRNA [nucleus] activates autophagy [nucleus] (PMID 27427974)
87. ATG5 mRNA [nucleus] activates autophagy [nucleus] (PMID 23804767)
88. GSR mRNA [nucleus] activates glutathione metabolism [nucleus] (PMID 22581777, 22965115, 23664668)
89. SLC1A1 mRNA [nucleus] activates glutathione metabolism [nucleus] (PMID 21593323)
90. NQO1 mRNA [nucleus] activates dopamine metabolism [nucleus] (PMID 20460467, 22581777, 22965115, 23664668)
91. NQO1 mRNA [nucleus] activates ROS metabolism [nucleus] (PMID 20460467, 22581777, 22965115, 23664668)
92. GCLM mRNA [nucleus] activates glutathione metabolism [nucleus] (PMID 22581777, 22965115, 23664668)
93. PRDX1 mRNA [nucleus] activates ROS metabolism [nucleus] (PMID 20460467, 22581777, 22965115, 23664668)
94. GGT1 mRNA [nucleus] activates glutathione metabolism [nucleus] (PMID 21593323)
95. GSS mRNA [nucleus] activates glutathione metabolism [nucleus] (PMID 21593323)
96. ULK1 mRNA [nucleus] activates autophagy [nucleus] (PMID 27427974)
97. 2xERN1 {phosphorylated, active} [ER] activates RIDD (PMID 24702237)
98. 2xERN1 {phosphorylated, active} [ER] activates IRE1-mediated UPR (PMID 22539924, 24753614)
99. 2xERN1 {phosphorylated, active} [ER] activates TRAF2 (PMID 25704014, 22539924)
100. IRE1-mediated UPR activates XBP1 [nucleus] (PMID 22539924, 24753614)
101. XBP1 [nucleus] + ATF6 (N) {active} [nucleus] => TF XBP1 (XBP1:ATF6 (N) {active}) {active} [nucleus] (PMID 22539924, 24688718, 24753614)
102. TF XBP1 (XBP1:ATF6 (N) {active}) {active} [nucleus] activates DERL1 mRNA [nucleus] (PMID 24688718)
103. TF XBP1 (XBP1:ATF6 (N) {active}) {active} [nucleus] activates SYVN1 mRNA [nucleus] (PMID 24688718)
104. TF XBP1 (XBP1:ATF6 (N) {active}) {active} [nucleus] activates EDEM2 mRNA [nucleus] (PMID 24688718)
105. TF XBP1 (XBP1:ATF6 (N) {active}) {active} [nucleus] activates EDEM1 mRNA [nucleus] (PMID 24688718)
106. DERL1 mRNA [nucleus] activates ERAD [nucleus] (PMID 24688718)
107. SYVN1 mRNA [nucleus] activates ERAD [nucleus] (PMID 24688718)
108. EDEM2 mRNA [nucleus] activates ERAD [nucleus] (PMID 24688718)
109. EDEM1 mRNA [nucleus] activates ERAD [nucleus] (PMID 24688718)
110. TRAF2 activates MAP3K5 (PMID 25704014, 22539924)
111. MAP3K5 activates MAPK8 (PMID 25704014, 22539924)
112. MAPK8 activates apoptosis (PMID 25704014, 22539924)
113. ATF6 [ER] => ATF6 (N) {active} [Golgi] (PMID 25870559)
114. ATF6 (N) {active} [Golgi] => ATF6 (N) {active} [nucleus] (PMID 24688718)
115. ATF6 (N) {active} [nucleus] + NF-Y (NFYC:NFYB:NFYA) [nucleus] => TF ATF6 (NFYA:ATF6 (N) {active}:NFYC:NFYB) {active} [nucleus] (PMID 24688718)
116. TF ATF6 (NFYA:ATF6 (N) {active}:NFYC:NFYB) {active} [nucleus] activates XBP1 mRNA [nucleus] (PMID 25354560)
117. TF ATF6 (NFYA:ATF6 (N) {active}:NFYC:NFYB) {active} [nucleus] activates HSP90B1 mRNA [nucleus] (PMID 24688718)
118. TF ATF6 (NFYA:ATF6 (N) {active}:NFYC:NFYB) {active} [nucleus] activates PDIA2 mRNA [nucleus] (PMID 24688718)
119. TF ATF6 (NFYA:ATF6 (N) {active}:NFYC:NFYB) {active} [nucleus] activates HSPA5 mRNA [nucleus] (PMID 24688718)
120. TF ATF6 (NFYA:ATF6 (N) {active}:NFYC:NFYB) {active} [nucleus] activates CALR mRNA [nucleus] (PMID 24688718)
121. 6-OHDA activates ER Stress [ER] (PMID 23392669, 24753614)
122. tunicamycin activates ER Stress [ER] (PMID 22761832)
123. rotenone activates ER Stress [ER] (PMID 19498008, 24418467)
124. generic protein {misfolded} [ER] + glutathione [ER] => generic protein {unfolded} [ER] + glutathione disulfide [ER] (catalysed by oxidative protein folding [ER]; PMID 25120434, 24702237)
125. generic protein {unfolded} [ER] + PDIA2 {oxidized, active} [ER] => generic protein [ER] + PDIA2 {reduced} [ER] (catalysed by oxidative protein folding [ER]; PMID 25120434, 24702237)
126. PDIA2 {reduced} [ER] + ERO1A {oxidized, active} [ER] => PDIA2 {oxidized, active} [ER] + ERO1A {reduced} [ER] (PMID 25120434, 24702237)
127. ERO1A {reduced} [ER] + O2 [ER] => ERO1A {oxidized, active} [ER] + hydrogen peroxide [ER] (PMID 25120434, 24702237)
128. hydrogen peroxide [ER] => H2O [ER] (catalysed by PRDX4 [ER]; PMID 24450625, 26381917, 23025503)
129. PDIA2 {oxidized, active} [ER] => PDIA2 {S-nitrosylation} [ER] (catalysed by NO [ER]; PMID 25120434)
130. generic protein {misfolded} [ER] activates ER Stress [ER] (PMID 17254549)
131. generic protein {misfolded} [ER] => generic protein {misfolded} (transport; PMID 22539924)
132. ERN2 [ER] + generic protein {misfolded} [ER] => ERN2 cluster (2xERN2:generic protein {misfolded}) {active} [ER] (PMID 23236464)
133. ERN2 cluster (2xERN2:generic protein {misfolded}) {active} [ER] activates apoptosis (PMID 23236464)
134. PSEN2 inhibits SERCA (ATP2A2) [ER] (PMID 21663966, 24256243, 21285369)
135. mt UPR activates EIF2AK2 (PMID 24353213)
136. BCAP31 [ER] => BCAP31 {fragment 235-167} + BCAP31 {fragment 2-164} + BCAP31 {fragment 238-246} (cleavage; catalysed by Caspase-8 (CASP8 (p10):CASP8 (p18)) {active} [mitochondrial matrix]; PMID 12668660)
137. BCAP31 [ER] activates ER-Golgi vesicle mediated transport [ER] (PMID 18287538)
138. BCAP31 [ER] activates ER-associated protein degradation [ER] (PMID 18287538)
139. IP3 activates IP3 receptor (ITPR3:ITPR2:ITPR1:IP3) [ER] (PMID 10652549, 16276355)
140. VDAC1 [mitochondrion] activates NOS3 (PMID 12228731, 22842492)
141. SQSTM1:KEAP1 {oxidized cysteine} => (degraded) (catalysed by autophagy; PMID 25771170)
142. KEAP1 {oxidized cysteine}:CUL3 + SQSTM1 => SQSTM1:KEAP1 {oxidized cysteine} + CUL3 (PMID 25771170)
143. KEAP1 + PTMA => PTMA:KEAP1 (PMID 19321346)
144. PGAM5 + KEAP1 => PGAM5:KEAP1 (PMID 19321346)
145. Na+ [mitochondrion] => Na+ [mitochondrial matrix] (transport; catalysed by SLC8B1 {phosphorylated at S258} [mitochondrial matrix]; PMID 20018762, 20053445, 23538132)
146. generic protein {ubiquitinated} => (degraded) (catalysed by VCP; requires UPS; PMID 22124372, 23356410)
147. PINK1 [mitochondrion] activates PKA {active} [mitochondrion] (PMID 24151868, 26440884)
148. SLC8B1 [mitochondrial matrix] => SLC8B1 {phosphorylated at S258} [mitochondrial matrix] (catalysed by PKA {active} [mitochondrion]; PMID 26440884)
149. aggregates (SNCA) activates HDAC6 {active} (PMID 24866403)
150. PTGES3:HSF1 {acetylated at K80}:HDAC6 {active}:HSP90:HSP70:HSP40 => HDAC6 {active} + HSP90 + HSP40:3xHSF1 {active}:HSP70 [nucleus] (catalysed by HDAC6 {active}; PMID 22372633, 22129991, 25298398, 23356410, 15916966)
151. SIGMAR1 activates IRE1-mediated UPR (PMID 24204710)
152. KEAP1:CUL3 {active} => KEAP1 + CUL3 (PMID 22492997, 23766857)
153. KEAP1:CUL3 {active} => KEAP1 {oxidized cysteine}:CUL3 (catalysed by ROS; PMID 21251164, 20133743)
154. NFE2L2 => NFE2L2 {ubiquitinated} (catalysed by KEAP1:CUL3 {active}; PMID 21251164)
155. NFE2L2 [nucleus] => NFE2L2 {ubiquitinated} (catalysed by KEAP1:CUL3 {active}; PMID 21251164, 21194351)
156. KEAP1 + PARK7 {active} => KEAP1:PARK7 {active} (PMID 22492997, 23766857)
157. PARK7 {SOH/SO2H, active} + KEAP1 => KEAP1:PARK7 {active} (PMID 23766857)
158. NFE2L2 {ubiquitinated} => (degraded) (PMID 21251164)
159. generic protein {ubiquitinated} activates PTGES3:HSF1 {acetylated at K80}:HDAC6 {active}:HSP90:HSP70:HSP40 (PMID 22372633, 17785525, 22124372)
160. SNCA {ubiquitinated} activates PTGES3:HSF1 {acetylated at K80}:HDAC6 {active}:HSP90:HSP70:HSP40 (PMID 24866403)
161. ROS activates ATF4 (PMID 19439225, 23392669)
162. PARK7 {active} => PARK7 {SOH/SO2H, active} (requires ROS/RNS; PMID 23766857)
163. PARK7 {SOH/SO2H, active} => PARK7 {SO3H} (requires ROS/RNS; PMID 23766857)
164. PARK7 {SO3H} => (degraded) (requires ROS/RNS; PMID 23766857)
165. MPP+ activates ATF4 (PMID 23392669)
166. PIN1 inhibits NFE2L2 (PMID 20307651)
167. salubrinal activates ATF4 (PMID 24418467)
168. FYN => FYN {phosphorylated, active} [nucleus] (catalysed by GSK3B {active} [nucleus]; PMID 24262633, 24597893)
169. NFE2L2 {phosphorylated, active} => NFE2L2 [nucleus] (catalysed by FYN {phosphorylated, active} [nucleus]; PMID 21194351)
170. CEBPB [nucleus] + DDIT3 [nucleus] => TF CHOP:C/EBPb (CEBPB:DDIT3) {active} [nucleus] (PMID 23804767)
171. TF CHOP:C/EBPb (CEBPB:DDIT3) {active} [nucleus] activates ATG10 mRNA [nucleus] (PMID 23804767)
172. TF CHOP:C/EBPb (CEBPB:DDIT3) {active} [nucleus] activates ATG5 mRNA [nucleus] (PMID 23804767)
173. TF CHOP:C/EBPb (CEBPB:DDIT3) {active} [nucleus] activates BID mRNA [nucleus] (PMID 24619348)
174. TF CHOP:C/EBPb (CEBPB:DDIT3) {active} [nucleus] activates HSPE1 mRNA [nucleus] (PMID 24324009)
175. TF CHOP:C/EBPb (CEBPB:DDIT3) {active} [nucleus] activates CLPP mRNA [nucleus] (PMID 21048161)
176. TF CHOP:C/EBPb (CEBPB:DDIT3) {active} [nucleus] inhibits BCL2 mRNA [nucleus] (PMID 25704014, 22539924)
177. TF CHOP:C/EBPb (CEBPB:DDIT3) {active} [nucleus] activates HSPD1 mRNA [nucleus] (PMID 24324009, 21048161)
178. TF CHOP:C/EBPb (CEBPB:DDIT3) {active} [nucleus] activates GABARAP mRNA [nucleus] (PMID 23804767)
179. ATG10 mRNA [nucleus] activates autophagy [nucleus] (PMID 23804767)
180. BID mRNA [nucleus] activates apoptosis [nucleus] (PMID 24619348)
181. HSPE1 mRNA [nucleus] activates mt UPR [nucleus] (PMID 24324009)
182. CLPP mRNA [nucleus] activates mt UPR [nucleus] (PMID 21048161)
183. BCL2 mRNA [nucleus] inhibits apoptosis [nucleus] (PMID 25704014, 22539924)
184. HSPD1 mRNA [nucleus] activates mt UPR [nucleus] (PMID 24324009, 21048161)
185. GABARAP mRNA [nucleus] activates autophagy [nucleus] (PMID 23804767)
186. MIDN [nucleus] activates TF ATF4 (ATF4 {active}) {active} [nucleus] (PMID 28724963)
187. 3xHSF1 {active} activates 3xHSF1 {active} (PMID 22129991)
188. TF HSF1 (3xHSF1 {active}) {active} [nucleus] activates HSP70 mRNA [nucleus] (PMID 22573663, 24866403, 22219275, 19229036)
189. TF HSF1 (3xHSF1 {active}) {active} [nucleus] activates HSPA1B mRNA [nucleus] (PMID 22573663, 24866403, 22219275, 19229036)
190. TF HSF1 (3xHSF1 {active}) {active} [nucleus] activates HSPB1 mRNA [nucleus] (PMID 22573663, 24866403, 22219275, 19229036)
191. TF HSF1 (3xHSF1 {active}) {active} [nucleus] activates HSPA1A mRNA [nucleus] (PMID 22573663, 24866403, 22219275, 19229036)
192. TF HSF1 (3xHSF1 {active}) {active} [nucleus] activates DNAJB mRNA [nucleus] (PMID 24866403, 19229036)
193. TF HSF1 (3xHSF1 {active}) {active} [nucleus] activates HSP90 mRNA [nucleus] (PMID 19229036)
194. HSP70 mRNA [nucleus] activates chaperone-mediated protein folding [nucleus] (PMID 22573663, 24866403, 22219275, 19229036)
195. HSPA1B mRNA [nucleus] activates chaperone-mediated protein folding [nucleus] (PMID 22573663, 24866403, 22219275, 19229036)
196. HSPB1 mRNA [nucleus] activates chaperone-mediated protein folding [nucleus] (PMID 22573663, 24866403, 22219275, 19229036)
197. HSPA1A mRNA [nucleus] activates chaperone-mediated protein folding [nucleus] (PMID 22573663, 24866403, 22219275, 19229036)
198. DNAJB mRNA [nucleus] activates chaperone-mediated protein folding [nucleus] (PMID 24866403, 19229036)
199. HSP90 mRNA [nucleus] activates chaperone-mediated protein folding [nucleus] (PMID 19229036)
200. HSF1 {acetylated at K80} [nucleus] => 3xHSF1 {active} (catalysed by SIRT1 [nucleus]; PMID 22573663, 22129991, 22219275, 19229036)
201. CEBPB [nucleus] activates DDIT4 mRNA [nucleus] (PMID 19439225)
202. MFN2 [ER] activates MFN2 [mitochondrion] (PMID 25761946, 19052620, 21285369)
203. MFN2 [mitochondrion] activates MFN2 [ER] (PMID 25761946, 19052620, 21285369)

Genes: SEC16A, LRRK2, SQSTM1, KEAP1, RYR1, RYR3, RYR2, CAMK2D, CAMK2B, CAMK2G, CAMK2A, HSPA5, CEBPB, DDIT3, ERN2, EIF2AK3, ATF4, SNCA, ERN1, XBP1, ATF6, NFYC, NFYB, NFYA, MAFF, EP300, CREBBP, NFE2L2, MAF, MCU, MICU1, ATP2A2, ITPR3, ITPR2, ITPR1, PTGES3, HSF1, HDAC6, HSPA1A, DNAJB1P1, CASP8, PGAM5, PTMA, CUL3, PARK7, HSPE1, BECN1, ERO1A, PPP1R15A, HSPB1, SLC1A1, EIF2A, ATG16L1, G6PD, BCAP31, GCLM, GSR, GSTP1, DDIT4, SIGMAR1, PDIA2, NOS3, DERL1, HERPUD1, SIRT1, MFN2, GABARAP, PRDX4, ATG7, ATG10, CSNK2A2, HSP90B1, PSEN2, CALR, PRKN, PRKCD, BCL2, HSPA9, SYVN1, MIDN, GABARAPL2, GSS, TXN, ATG5, EDEM2, SLC8B1, GGT1, ATG12, HSPD1, BID, PINK1, MAPK1, NQO1, FYN, EDEM1, CALM1, VDAC1, ATG3, MAP1LC3B, EIF2AK2, MAP3K5, MAPK8, HSPA1B, ULK1, PIN1, XPO1, GSK3B, TRAF2, CLPP, NBR1, GABARAPL1, TXNRD1, PRDX1, PRKCI, EIF2AK4, VCP

Small molecules and drugs: IP3, ROS/RNS, Ca2+, hydrogen peroxide, tunicamycin, rotenone, thapsigargin, glutathione disulfide, Na+, H2O, NO, glutathione, MPP+, O2, Mg2+, ROS, 6-OHDA, salubrinal

Outcomes and processes: ER Stress, response to oxidative stress, mt UPR, UPS, autophagy, RIDD, ER-associated protein degradation, pentose phosphate pathway, positive regulation of synaptic activity, ERAD, glutathione metabolism, apoptosis, chaperone-mediated protein folding, glutathione transferase activity, ER-Golgi vesicle mediated transport, cellular detoxification, dopamine metabolism, ROS metabolism, long-term synaptic potentiation, translation, oxidative protein folding, IRE1-mediated UPR, ERES, COPII